BDNF contributing to neuroinflammation and mechanical allodynia through the BDNF-TrkB-p38/JNK signaling pathway in cystitis
BDNF promotes activation of astrocytes and microglia contributing to neuroinflammation and mechanical allodynia in cyclophosphamide-induced cystitis. Honglu Ding, et al. J Neuroinflammation. 2020;17:19. PMC6958761, Fig. 7

Schematic diagram of BDNF contributing to neuroinflammation and mechanical allodynia through the BDNF-TrkB-p38/JNK signaling pathway in cystitis

Candidate Homo sapiens genes, from OCR of the figure and alias matching: SDHB, BDNF, NTRK2, MAPK14, MAPK11, MAPK13, MAPK12, MAPK8, MAPK9, MAPK10, TNF, IL1B
